Curated chemical-gene interactions, Comparative Toxicogenomics Database
Organism: Mus musculus

Interactions in context:
- 1-(6-((3-methoxyestra-1,3,5(10)-trien-17-yl)amino)hexyl)-1H-pyrrole-2,5-dione inhibits the reaction [[[the compound binds to and results in increased activity of GPBAR1 protein] which results in increased activity of GNAS protein] which results in increased hydrolysis of Phosphatidylinositols] (PMID 23022524)
- 4,4,',4'',4'''-(carbonylbis(imino-5,1,3-benzenetriylbis(carbonylimino)))tetrakis(benzene-1,3-disulfonate) inhibits the reaction [[[the compound binds to and results in increased activity of GPBAR1 protein] which results in increased activity of GNAS protein] which results in increased hydrolysis of Phosphatidylinositols] (PMID 23022524)
- [the compound binds to and results in increased activity of GPBAR1 protein] which results in increased activity of GNAS protein (PMID 23022524)
- [[the compound binds to and results in increased activity of GPBAR1 protein] which results in increased activity of GNAS protein] which results in increased abundance of Calcium (PMID 23022524)
- [[the compound binds to and results in increased activity of GPBAR1 protein] which results in increased activity of GNAS protein] which results in increased abundance of Cyclic AMP (PMID 23022524)
- [[the compound binds to and results in increased activity of GPBAR1 protein] which results in increased activity of GNAS protein] which results in increased hydrolysis of Phosphatidylinositols (PMID 23022524)
- the compound binds to and results in increased activity of GPBAR1 protein (PMID 21454404, 23022524)
- the compound inhibits the reaction [Lipopolysaccharides results in increased phosphorylation of NFKBIA protein] (PMID 32738331)

Compound: 6alpha-ethyl-23(S)-methylcholic acid (MeSH C545501)
